Curated chemical-gene interactions, Comparative Toxicogenomics Database
Organism: Mus musculus

The compound results in decreased methylation of promoter:
- Gad1, Reln (PMID 18757738)

Interactions in context:
- ADCY5 protein results in increased susceptibility to the compound (PMID 12223546)
- the compound inhibits the reaction [1-(2-thienyl)-2-(methylamino)propane results in increased expression of AIF1 protein] (PMID 30922767)
- the compound inhibits the reaction [1-(2-thienyl)-2-(methylamino)propane results in increased expression of BAX protein] (PMID 30922767)
- the compound inhibits the reaction [1-(2-thienyl)-2-(methylamino)propane results in decreased expression of BCL2 protein] (PMID 30922767)
- the compound inhibits the reaction [Methamphetamine results in increased expression of CACNA2D1 mRNA] (PMID 20340177)
- the compound inhibits the reaction [Methamphetamine results in increased expression of CACNA2D1 protein] (PMID 20340177)
- the compound inhibits the reaction [1-(2-thienyl)-2-(methylamino)propane results in increased cleavage of CASP3 protein] (PMID 30922767)
- the compound promotes the reaction [Lipopolysaccharides inhibits the reaction [Corticosterone results in increased activity of CAT protein]] (PMID 14730115)
- CCKBR protein affects the susceptibility to the compound (PMID 11403953)
- the compound inhibits the reaction [1-(2-thienyl)-2-(methylamino)propane results in increased expression of CD86 mRNA] (PMID 30922767)
- [the compound binds to and results in decreased activity of DRD2 protein] which results in decreased susceptibility to Methamphetamine (PMID 20340177)
- the compound inhibits the reaction [1-(2-thienyl)-2-(methylamino)propane results in increased expression of FCGR2B mRNA] (PMID 30922767)
- the compound inhibits the reaction [1-(2-thienyl)-2-(methylamino)propane results in increased expression of FCGR3 mRNA] (PMID 30922767)
- Valproic Acid promotes the reaction [the compound results in decreased methylation of GAD1 promoter] (PMID 18757738)
- Valproic Acid promotes the reaction [the compound results in decreased methylation of RELN promoter] (PMID 18757738, 19110320)
- the compound inhibits the reaction [1-(2-thienyl)-2-(methylamino)propane results in decreased expression of SLC18A2 protein] (PMID 30922767)
- the compound inhibits the reaction [1-(2-thienyl)-2-(methylamino)propane results in decreased expression of SLC6A3 protein] (PMID 30922767)
- the compound inhibits the reaction [1-(2-thienyl)-2-(methylamino)propane results in decreased expression of TH protein] (PMID 30922767)

Effects on cell and tissue processes:
- the compound inhibits the reaction [1-(2-thienyl)-2-(methylamino)propane results in decreased dopamine biosynthetic process], in Corpus Striatum (PMID 30922767)
- the compound inhibits the reaction [1-(2-thienyl)-2-(methylamino)propane results in increased dopamine catabolic process], in Corpus Striatum (PMID 30922767)
- the compound inhibits the reaction [Cocaine results in decreased excitatory postsynaptic potential], in Brain (PMID 18216231)
- the compound inhibits the reaction [1-(2-thienyl)-2-(methylamino)propane results in increased lipid catabolic process], in Corpus Striatum (PMID 30922767)
- the compound inhibits the reaction [1-(2-thienyl)-2-(methylamino)propane results in decreased locomotion involved in locomotory behavior] (PMID 30922767)
- the compound inhibits the reaction [1-(2-thienyl)-2-(methylamino)propane results in increased protein oxidation], in Corpus Striatum (PMID 30922767)
- the compound inhibits the reaction [1-(2-thienyl)-2-(methylamino)propane results in increased reactive oxygen species biosynthetic process], in Corpus Striatum (PMID 30922767)
- the compound affects the reaction [Harmaline affects regulation of membrane depolarization], in Medium Spiny Neurons (PMID 37838252)
- the compound affects the reaction [AM 251 affects transmission of nerve impulse], in Brain, Neurons (PMID 26498506)
- the compound affects the reaction [HU 211 affects transmission of nerve impulse], in Brain, Neurons (PMID 26498506)

Compound: Sulpiride (MeSH D013469)
